Pathway: CDP-diacylglycerol biosynthesis
Organism: Drosophila melanogaster (Fruit fly)

Class: Phospholipid metabolism

Sub-pathway: CDP-diacylglycerol from sn-glycerol 3-phosphate
Step 3 of 3: Phosphatidate cytidylyltransferase, mitochondrial, gene CG33331, UniProt Q8INF2, EC 2.7.7.41
  a 1,2-diacyl-sn-glycero-3-phosphate + CTP + H(+) => a CDP-1,2-diacyl-sn-glycerol + diphosphate [RHEA:16229]
  Cofactors: Mg(2+), Co(2+), Cu(2+)
  Location: Mitochondrion inner membrane; Peripheral membrane protein; Matrix side
  Function: Catalyzes the formation of CDP-diacylglycerol (CDP-DAG) from phosphatidic acid (PA) in the mitochondrial inner membrane. Required for the biosynthesis of the dimeric phospholipid cardiolipin, which stabilizes supercomplexes of the mitochondrial respiratory chain in the mitochondrial inner membrane.
  Evidence for the pathway: by similarity
Step 3 of 3: Phosphatidate cytidylyltransferase, photoreceptor-specific, gene Cds, UniProt P56079, EC 2.7.7.41
  a 1,2-diacyl-sn-glycero-3-phosphate + CTP + H(+) = a CDP-1,2-diacyl-sn-glycerol + diphosphate [RHEA:16229] PMID:7816135, PMID:24603715, PMID:26791243
  Location: Endoplasmic reticulum membrane; Multi-pass membrane protein
  Evidence for the pathway: experimental (PMID:7816135, PMID:24603715, PMID:26791243)
